Regulon: cg0979 regulon
Species: Corynebacterium glutamicum ATCC 13032
Database: Abasy Atlas

Repressed targets (3):
- cg0978, ABC-type transport system, involved in lipoprotein release, ATPase component: strong evidence
- cg0979, ParR family transcriptional regulator: strong evidence
- cg0977, ABC-type transport system, involved in lipoprotein release, permease component: strong evidence
